HAMP pathway-mediated pattern-triggered immunity (PTI) in plants following insect attack
Plant immunity to insect herbivores: mechanisms, interactions, and innovations for sustainable pest management. Prabhakaran Vasantha-Srinivasan, et al. Front Plant Sci. 2025;16(NA). PMC12321809, F5

Schematic representation of HAMP pathway-mediated pattern-triggered immunity (PTI) in plants following insect attack. The diagram illustrates the sequence of cellular events in herbivore-associated molecular pattern (HAMP)-triggered responses. Insect feeding introduces HAMPs, recognized by plant pattern recognition receptors (PRRs) such as LecRKs, activating signal transduction cascades. These include mitogen-activated protein kinase (MAPK) activation and calcium ion (Ca²+) influx, which independently and cooperatively initiate early defense responses. Calcium influx stimulates reactive oxygen species (ROS) generation via NADPH oxidases (RBOHs), while MAPKs activate jasmonic acid (JA) biosynthetic genes such as LOX, AOS, and OPR. ROS may further amplify JA signaling and defense gene expression. This coordinated defense network results in anti-herbivore protein synthesis, secondary metabolite production, and systemic acquired resistance (SAR) (created using BioRender.com)

Possible Homo sapiens genes, matched automatically to the figure's text: AN, HAMP, LOX
